alx1 (ZFIN:ZDB-GENE-050419-191)
Organism: Danio rerio
Type: Gene Ontology causal activity model

Annotated activities:
- alx1 acts causally upstream of or within neural crest cell migration [mutant phenotype: PMID 23059813]
- alx1 acts causally upstream of or within embryonic cranial skeleton morphogenesis [mutant phenotype: PMID 23059813]